# E3 ubiquitin-protein ligase EDD1
KEGG ortholog K10593
Symbol: EDD1, UBR5
EC: 2.3.2.26

## Pathways
Ubiquitin mediated proteolysis (map04120)

## Diseases
Neurodevelopmental disorder with defects of ubiquitin-proteasome system (H02715)

## Functional classification
KEGG Orthology (KO) > Brite Hierarchies > Protein families: genetic information processing > Ubiquitin system
Enzymes > 2. Transferases > 2.3  Acyltransferases > 2.3.2  Aminoacyltransferases > 2.3.2.26  HECT-type E3 ubiquitin transferase
Ubiquitin system > Ubiquitin ligases (E3) > HECT type E3

## Genes in model organisms
Homo sapiens (human): UBR5
Mus musculus (house mouse): Ubr5
Drosophila melanogaster (fruit fly): hyd
Caenorhabditis elegans (nematode): ubr-5
Rattus norvegicus (rat): Ubr5
Danio rerio (zebrafish): ubr5

## References
Cojocaru M et al. Transcription factor IIS cooperates with the E3 ligase UBR5 to ubiquitinate the CDK9 subunit of the positive transcription elongation factor B. J Biol Chem 286:5012-22 (2011) doi:10.1074/jbc.M110.176628
